GMP biosynthesis via salvage pathway in Mycobacterium tuberculosis (strain ATCC 25618 / H37Rv)

Class: Purine metabolism

Sub-pathway: GMP from guanine
Step 1 of 1: Hypoxanthine-guanine phosphoribosyltransferase, gene hpt (Rv3624c), UniProt P9WHQ9, EC 2.4.2.8
  hypoxanthine + 5-phospho-alpha-D-ribose 1-diphosphate => IMP + diphosphate [RHEA:17973] PMID:19362594, PMID:25915781
  guanine + 5-phospho-alpha-D-ribose 1-diphosphate => GMP + diphosphate [RHEA:25424] PMID:19362594, PMID:25915781, PMID:28082125
  Cofactors: Mg(2+)
  Regulation: Competitively inhibited by acyclic nucleoside phosphonates (ANPs) with Ki values as low as 0.69 uM. Prodrugs of these compounds arrest the growth of a virulent strain of M.tuberculosis with MIC50 values as low as 4.5 uM and possess low cytotoxicity in mammalian cells (PubMed:25915781). Inhibited by pyrrolidine nucleoside bisphosphonates, which are also able to arrest the growth of virulent M.tuberculosis not only in its replicating phase but also in its latent phase, and to arrest the growth of M.tuberculosis in infected macrophages while having low cytotoxicity in mammalian cells (PubMed:30265958).
  Location: Cytoplasm
  Evidence for the pathway: curator inference (PMID:21366536, PMID:19362594)
